fatty acid beta-oxidation VII (yeast peroxisome) (MetaCyc pathway; reactions matched in BKMS-react)

1. (S)-3-hydroxyacyl-CoA + NAD+ = 3-oxoacyl-CoA + NADH + H+
   enzyme: long-chain-3-hydroxyacyl-CoA dehydrogenase (EC 1.1.1.211) [Homo sapiens HADHA; Mus musculus Hadha]; 3-hydroxyacyl-CoA dehydrogenase (EC 1.1.1.35) [Homo sapiens EHHADH, HSD17B10, HADH; Mus musculus Ehhadh, Hsd17b10, Hadh; Escherichia coli K-12 fadB, fadJ; Arabidopsis thaliana AIM1, MFP2; Bacillus subtilis subsp. subtilis str. 168 fadN]; acetoacetyl-CoA reductase (EC 1.1.1.36);  (EC 1.1.1.M19)
   note: general reaction   the enzyme ec 1.1.1.35 has broad specificity to acyl chain-length, while ec 1.1.1.211 is long-chain specific; natural substrates, generic
   ids: KEGG R01778; MetaCyc OHACYL-COA-DEHYDROG-RXN,RXN66-485; BRENDA BR29255,BS370795,BS394813
2. (3S)-3-hydroxyacyl-CoA = trans-2(or 3)-enoyl-CoA + H2O
   enzyme: enoyl-CoA hydratase 2 (EC 4.2.1.119) [Homo sapiens HSD17B4; Mus musculus Hsd17b4; Saccharomyces cerevisiae S288C FOX2; Arabidopsis thaliana ECH2]; very-long-chain (3R)-3-hydroxyacyl-CoA dehydratase (EC 4.2.1.134) [Homo sapiens HACD1, HACD2, HACD3, HACD4; Mus musculus Hacd1, Hacd2, Hacd3, Hacd4; Saccharomyces cerevisiae S288C PHS1; Arabidopsis thaliana PAS2]; enoyl-CoA hydratase (EC 4.2.1.17) [Homo sapiens HADHA, ECHS1, EHHADH; Mus musculus Hadha, Echs1, Ehhadh; Escherichia coli K-12 fadB, fadJ, paaF; Arabidopsis thaliana AIM1, ECHIA, At4g16800, MFP2; Bacillus subtilis subsp. subtilis str. 168 fadB]; medium-chain-enoyl-CoA hydratase (EC 4.2.1.74); no enzyme assigned
   note: natural substrates, generic
   ids: KEGG R02685; MetaCyc ENOYL-COA-HYDRAT-RXN,RXN-19190,RXN-7699; BRENDA BR3387,BR48986,BS406348,BS419277
3. 2,3,4-saturated fatty acid + coenzyme A + ATP = 2,3,4-saturated fatty acyl CoA + diphosphate + AMP
   enzyme:  (EC 6.2.1)
   note: natural substrates, generic
   ids: MetaCyc ACYLCOASYN-RXN
4. 2,3,4-saturated fatty acyl CoA + acetyl-CoA = 2,3,4-saturated 3-oxoacyl-CoA + coenzyme A
   enzyme: acetyl-CoA C-acyltransferase (EC 2.3.1.16) [Homo sapiens HADHB, SCP2, ACAA1, ACAA2; Mus musculus Hadhb, Scp2, Acaa1a, Acaa1b, Acaa2; Saccharomyces cerevisiae S288C POT1; Escherichia coli K-12 fadA, fadI; Arabidopsis thaliana KAT1, PED1, KAT5; Bacillus subtilis subsp. subtilis str. 168 fadA]
   note: natural substrates, generic
   ids: MetaCyc KETOACYLCOATHIOL-RXN
5. 2,3,4-saturated fatty acyl CoA + dioxygen = (2E)-2-enoyl-CoA + hydrogen peroxide
   enzyme: acyl-CoA oxidase (EC 1.3.3.6) [Homo sapiens ACOX1, ACOX2, ACOX3; Mus musculus Acox1, Acox2, Acox3; Saccharomyces cerevisiae S288C POX1; Arabidopsis thaliana ACX1.2, ACX3.2, ACX1, ACX2, ACX3, ACX4, At3g06690]
   note: natural substrates, generic
   ids: MetaCyc RXN-11026
Gene names in square brackets are Swiss-Prot proteins with that EC number.